Organism: Methylobacillus flagellatus (strain ATCC 51484 / DSM 6875 / VKM B-1610 / KT)

Sub-pathway: oxaloacetate from (S)-malate (quinone route)
Step 1 of 1: Probable malate:quinone oxidoreductase, gene mqo (Mfla_0011), UniProt Q1GXL1, EC 1.1.5.4
  (S)-malate + a quinone = a quinol + oxaloacetate [RHEA:46012]
  Cofactors: FAD
  Evidence for the pathway: by sequence model

Sub-pathway: succinate from succinyl-CoA (ligase route)
Step 1 of 1: Succinate--CoA ligase [ADP-forming] subunit beta, gene sucC (Mfla_1889), UniProt Q1H031, EC 6.2.1.5
  succinyl-CoA + ADP + phosphate => succinate + ATP + CoA [RHEA:17661]
  succinyl-CoA + GDP + phosphate => GTP + succinate + CoA [RHEA:22120]
  Cofactors: Mg(2+)
  Function: Succinyl-CoA synthetase functions in the citric acid cycle (TCA), coupling the hydrolysis of succinyl-CoA to the synthesis of either ATP or GTP and thus represents the only step of substrate-level phosphorylation in the TCA. The beta subunit provides nucleotide specificity of the enzyme and binds the substrate succinate, while the binding sites for coenzyme A and phosphate are found in the alpha subunit.
  Evidence for the pathway: by sequence model

Pathway: tricarboxylic acid cycle (carbohydrate metabolism) in Methylobacillus flagellatus (strain ATCC 51484 / DSM 6875 / VKM B-1610 / KT).
